Pathway: L-histidine biosynthesis
Organism: Buchnera aphidicola subsp. Acyrthosiphon pisum (strain APS) (Acyrthosiphon pisum symbiotic bacterium)

Class: Amino-acid biosynthesis

Sub-pathway: L-histidine from 5-phospho-alpha-D-ribose 1-diphosphate
Step 1 of 9: ATP phosphoribosyltransferase, gene hisG (BU099), UniProt P57200, EC 2.4.2.17
  1-(5-phospho-beta-D-ribosyl)-ATP + diphosphate = 5-phospho-alpha-D-ribose 1-diphosphate + ATP [RHEA:18473]
  Cofactors: Mg(2+)
  Regulation: Feedback inhibited by histidine.
  Location: Cytoplasm
Step 2 of 9: Histidine biosynthesis bifunctional protein HisIE, gene hisI (BU106), UniProt P57207, EC 3.5.4.19, 3.6.1.31
  1-(5-phospho-beta-D-ribosyl)-ATP + H2O = 1-(5-phospho-beta-D-ribosyl)-5'-AMP + diphosphate + H(+) [RHEA:22828]
  1-(5-phospho-beta-D-ribosyl)-5'-AMP + H2O = 1-(5-phospho-beta-D-ribosyl)-5-[(5-phospho-beta-D-ribosylamino)methylideneamino]imidazole-4-carboxamide [RHEA:20049]
  Location: Cytoplasm
Step 3 of 9: Histidine biosynthesis bifunctional protein HisIE, gene hisI (BU106), UniProt P57207, EC 3.5.4.19, 3.6.1.31
  1-(5-phospho-beta-D-ribosyl)-ATP + H2O = 1-(5-phospho-beta-D-ribosyl)-5'-AMP + diphosphate + H(+) [RHEA:22828]
  1-(5-phospho-beta-D-ribosyl)-5'-AMP + H2O = 1-(5-phospho-beta-D-ribosyl)-5-[(5-phospho-beta-D-ribosylamino)methylideneamino]imidazole-4-carboxamide [RHEA:20049]
  Location: Cytoplasm
Step 4 of 9: 1-(5-phosphoribosyl)-5-[(5-phosphoribosylamino)methylideneamino] imidazole-4-carboxamide isomerase, gene hisA (BU104), UniProt P57205, EC 5.3.1.16
  1-(5-phospho-beta-D-ribosyl)-5-[(5-phospho-beta-D-ribosylamino)methylideneamino]imidazole-4-carboxamide = 5-[(5-phospho-1-deoxy-D-ribulos-1-ylimino)methylamino]-1-(5-phospho-beta-D-ribosyl)imidazole-4-carboxamide [RHEA:15469]
  Location: Cytoplasm
Step 5 of 9: Imidazole glycerol phosphate synthase subunit HisF, gene hisF (BU105), UniProt P57206, EC 4.3.2.10
  5-[(5-phospho-1-deoxy-D-ribulos-1-ylimino)methylamino]-1-(5-phospho-beta-D-ribosyl)imidazole-4-carboxamide + L-glutamine = D-erythro-1-(imidazol-4-yl)glycerol 3-phosphate + 5-amino-1-(5-phospho-beta-D-ribosyl)imidazole-4-carboxamide + L-glutamate + H(+) [RHEA:24793]
  Location: Cytoplasm
Step 5 of 9: Imidazole glycerol phosphate synthase subunit HisH, gene hisH (BU103), UniProt P57204, EC 4.3.2.10, 3.5.1.2
  5-[(5-phospho-1-deoxy-D-ribulos-1-ylimino)methylamino]-1-(5-phospho-beta-D-ribosyl)imidazole-4-carboxamide + L-glutamine = D-erythro-1-(imidazol-4-yl)glycerol 3-phosphate + 5-amino-1-(5-phospho-beta-D-ribosyl)imidazole-4-carboxamide + L-glutamate + H(+) [RHEA:24793]
  L-glutamine + H2O = L-glutamate + NH4(+) [RHEA:15889]
  Location: Cytoplasm
  Function: IGPS catalyzes the conversion of PRFAR and glutamine to IGP, AICAR and glutamate. The HisH subunit catalyzes the hydrolysis of glutamine to glutamate and ammonia as part of the synthesis of IGP and AICAR. The resulting ammonia molecule is channeled to the active site of HisF (By similarity).
Step 6 of 9: Histidine biosynthesis bifunctional protein HisB, gene hisB (BU102), UniProt P57203, EC 3.1.3.15, 4.2.1.19
  D-erythro-1-(imidazol-4-yl)glycerol 3-phosphate = 3-(imidazol-4-yl)-2-oxopropyl phosphate + H2O [RHEA:11040]
  L-histidinol phosphate + H2O = L-histidinol + phosphate [RHEA:14465]
  Cofactors: Mg(2+), Zn(2+)
  Location: Cytoplasm
  Evidence for the pathway: by sequence model
Step 7 of 9: Histidinol-phosphate aminotransferase, gene hisC (BU101), UniProt P57202, EC 2.6.1.9
  L-histidinol phosphate + 2-oxoglutarate = 3-(imidazol-4-yl)-2-oxopropyl phosphate + L-glutamate [RHEA:23744]
  Cofactors: pyridoxal 5'-phosphate
Step 8 of 9: Histidine biosynthesis bifunctional protein HisB, gene hisB (BU102), UniProt P57203, EC 3.1.3.15, 4.2.1.19
  D-erythro-1-(imidazol-4-yl)glycerol 3-phosphate = 3-(imidazol-4-yl)-2-oxopropyl phosphate + H2O [RHEA:11040]
  L-histidinol phosphate + H2O = L-histidinol + phosphate [RHEA:14465]
  Cofactors: Mg(2+), Zn(2+)
  Location: Cytoplasm
  Evidence for the pathway: by sequence model
Step 9 of 9: Histidinol dehydrogenase, gene hisD (BU100), UniProt P57201, EC 1.1.1.23
  L-histidinol + 2 NAD(+) + H2O = L-histidine + 2 NADH + 3 H(+) [RHEA:20641]
  Cofactors: Zn(2+)
  Function: Catalyzes the sequential NAD-dependent oxidations of L-histidinol to L-histidinaldehyde and then to L-histidine.
